MNXR132256: subtilisin

Reaction: N-Acetyl-L-o-tyrosine + methanol = N-Acetyl-L-o-tyrosine methyl ester + H2O
Not balanced or not checked.
EC numbers: 3.4.21.62 (subtilisin)

The same reaction in each source database:
- SABIO-RK 13705: H2O + N-Acetyl-L-o-tyrosine methyl ester = Methanol + N-Acetyl-L-o-tyrosine
